UBP1: pathway-derived functional interactions
Reactome functional interaction network. Organism: Homo sapiens.

- UBP1 is acted on by [expression control] CEBPA, PBX3.